# galP

Organism: Escherichia coli K-12 MG1655
Source: RegulonDB 14.5
Location: 3088284-3089678, forward strand
Promoter sequences: the transcription start is the capital letter

Genes in order:
1. galP (b2943): galactose:H+ symporter

Transcription units:
- galP, from promoter galPp (sigma70), start -29 from galP, sequence attacactgatgtgatttgcttcacatctttttacgtcgtactcacctatcttaattcacAataaaaaataaccatattgg; activated by CRP-cyclic-AMP; repressed by GalR-D-galactose, GalS-D-galactose, NagC, GalS, GalR. Unrated evidence, PMID 31964733, 35694815, 19007420.
